Regulon: Mll0059 regulon
Species: Rhizobium leguminosarum bv. viciae 3841
Database: RegPrecise 3
Regulator family: GntR/MocR
Regulator locus tag: RL2610
Regulog: Mll0059 - Rhizobiales
Regulator type: Transcription factor
Size: 2 genes in 2 operons
Method: comparative genomics reconstruction; positions are relative to the first gene's start codon

Regulated operons:
- Mll0059. Site: AATTGTCA-(3)-TGACAAAT at -10 (score 9.2). Genes: Mll0059 (RL2610): Transcriptional regulator, GntR family domain / Aspartate aminotransferase (EC 2.6.1.1).
- phzF. Site: CATTGTCA-(3)-CGACAAGA at -81 (score 6). Genes: phzF (RL4013): Phenazine biosynthesis protein PhzF like.
